Pathway: L-histidine degradation into L-glutamate
Organism: Paracoccus denitrificans (strain Pd 1222)

Class: Amino-acid degradation

Sub-pathway: N-formimidoyl-L-glutamate from L-histidine
Step 1 of 3: Histidine ammonia-lyase, gene hutH (Pden_0711), UniProt A1AZX9, EC 4.3.1.3
  L-histidine = trans-urocanate + NH4(+) [RHEA:21232]
  Location: Cytoplasm
  Evidence for the pathway: by sequence model
Step 3 of 3: Imidazolonepropionase, gene hutI (Pden_0710), UniProt A1AZX8, EC 3.5.2.7
  4-imidazolone-5-propanoate + H2O = N-formimidoyl-L-glutamate [RHEA:23660]
  Cofactors: Zn(2+), Fe(3+)
  Location: Cytoplasm
  Evidence for the pathway: by sequence model
